Type: complex
Organism: Homo sapiens

Curated causal relations that act on it:
NFATC2 (Nuclear factor of activated T-cells, cytoplasmic 2) up-regulates the activity of [this complex] by binding.
  Evidence (PMID 33555115; Homo sapiens, T-lymphocyte): Herein, we demonstrate that NFAT, a key regulator of the immune response, translocates from cytoplasm to nucleolus and interacts with NF45/NF90 complex to collaboratively promote rDNA transcription via triggering the directly binding of NF45/NF90 to the ARRE2-like sequences in rDNA promoter upon T-cell activation in vitro. NF45/NF90‐mediated rDNA transcription contributes to T‐cell activation by interacting with NFATc2 in the nucleolus

ILF2 (Interleukin enhancer-binding factor 2) is a component of [this complex].
  Evidence (PMID 18458058; in vitro): Nuclear factor 90 (NF90) and its C-terminally extended isoform, NF110, have been isolated as DNA- and RNA-binding proteins together with the less-studied protein NF45. These complexes have been implicated in gene regulation, but little is known about their cellular roles and whether they are redundant or functionally distinct. We show that heterodimeric core complexes, [this complex] and NF110-NF45, exist within larger complexes that are more labile and contain multiple NF90/110 isoforms and additional proteins. This study identified NF45 as an unstable regulatory subunit of [this complex] complexes and uncovered their critical role in normal cell division. Furthermore, the study revealed that NF90 is functionally distinct from NF110 and is more important for cell growth.

ILF3 (Interleukin enhancer-binding factor 3) is a component of [this complex].
  Evidence (PMID 18458058; in vitro): Nuclear factor 90 (NF90) and its C-terminally extended isoform, NF110, have been isolated as DNA- and RNA-binding proteins together with the less-studied protein NF45. These complexes have been implicated in gene regulation, but little is known about their cellular roles and whether they are redundant or functionally distinct. We show that heterodimeric core complexes, [this complex] and NF110-NF45, exist within larger complexes that are more labile and contain multiple NF90/110 isoforms and additional proteins. This study identified NF45 as an unstable regulatory subunit of [this complex] complexes and uncovered their critical role in normal cell division. Furthermore, the study revealed that NF90 is functionally distinct from NF110 and is more important for cell growth.

Regulated entity: NF90-NF45
Identifier: SIGNOR-C443
Members: ILF2, ILF3